Kinetic measurements of one enzymatic reaction
Homo sapiens: glutathione synthase (EC 6.3.2.3), GSS (P48637). Source: Human hereditary glutathione synthetase deficiency: kinetic properties of mutant enzymes (PMID 15056072).
  - forward direction; rate law Michaelis-Menten; recombinant; pH 8.2, 37 °C; concentration(L-gamma-Glutamyl-L-alpha-aminobutyrate) 0.02 M, Km(ATP) 7e-05 M, concentration(ATP) 0 to 0.01 M, concentration(Glycine) 0.01 M, Vmax 6.167e-05 mol s^-1 g^-1
  - forward direction
  - forward direction; rate law Michaelis-Menten; recombinant; pH 8.2, 37 °C; Km(Glycine) 0.00175 M, concentration(Glycine) 0 to 0.01 M, concentration(ATP) 0.01 M, concentration(L-gamma-Glutamyl-L-alpha-aminobutyrate) 0.02 M, Vmax 6.167e-05 mol s^-1 g^-1
  - forward direction; rate law Adair equation; recombinant; pH 8.2, 37 °C; Km(L-gamma-Glutamyl-L-alpha-aminobutyrate) 0.0015 M, concentration(ATP) 0.01 M, concentration(Glycine) 0.01 M, Hill coefficient(L-gamma-Glutamyl-L-alpha-aminobutyrate) 0.8, Vmax 6.167e-05 mol s^-1 g^-1, concentration(L-gamma-Glutamyl-L-alpha-aminobutyrate) 0 to 0.02 M, Km(L-gamma-Glutamyl-L-alpha-aminobutyrate) 0.00066 M
Streptococcus agalactiae: glutathione synthase (EC 6.3.2.3), gshAB (Q8DXM9). Source: Glutathione Synthesis in Streptococcus agalactiae (PMID 15642737).
  - forward direction; recombinant; pH 8.4, 37 °C; Km(L-gamma-Glutamyl-L-alpha-aminobutyrate) 0.0115 ± 0.0015 M, concentration(ATP) 0.01 M, Vmax 0.02942 ± 0.001517 katal g^-1, concentration(Glycine) 0.025 M

Reaction: ATP + Glycine + L-gamma-Glutamyl-L-alpha-aminobutyrate <-> ADP + Phosphate + gamma-L-Glutamyl-L-alpha-aminobutyryl-glycine (SABIO-RK)